Ankrd54 (MGI:MGI:2444209)
Organism: Mus musculus
Type: Gene Ontology causal activity model

Annotated activities:
- Ankrd54 acts causally upstream of or within regulation of protein kinase activity [PMID 19064729]
- Ankrd54 acts causally upstream of or within nucleocytoplasmic transport [PMID 19064729]
- Ankrd54 acts causally upstream of or within positive regulation of erythrocyte differentiation [PMID 19064729]
- Ankrd54 acts causally upstream of or within regulation of intracellular signal transduction [PMID 19064729]
- Ankrd54 has protein binding; input Vav1 [PMID 19064729]
- Ankrd54 has protein binding; input Lasp1 [PMID 19064729]
- Ankrd54 has protein binding; input Itsn2 [PMID 19064729]
- Ankrd54 has protein binding; input Dbnl [PMID 19064729]
- Ankrd54 has protein binding; input Hcls1 [PMID 19064729]
- Ankrd54 has protein binding; input Ankrd54 [PMID 19064729]
- Ankrd54 has protein kinase regulator activity; occurs in erythroid progenitor cell [PMID 19064729]
- Ankrd54 has protein-containing complex binding; input Ankrd54 [PMID 19064729]
- Ankrd54 has protein-containing complex binding; input Hcls1 [PMID 19064729]
Other statements:
- Ankrd54 (located in cytoplasm) [PMID 19064729]
- Ankrd54 (located in midbody (part of erythroid progenitor cell)) [PMID 19064729]
- Ankrd54 (located in nucleus) [PMID 19064729]